1-O-alkyl-2-acyl-sn-glycerol
============================

SwissLipids class SLM:000000573.
Abbreviation: DAG(O-) | DG(O-)
Synonyms: Diacylglycerol (O-)
Parent class: 1-O-alkyl-2-acylglycerol
Formula: C4H6O4R2
SMILES: OC[C@@H](CO[*])OC([*])=O
ChEBI: CHEBI:52595
Lipid structures in the class: 920